NS 1619
Mus musculus, Comparative Toxicogenomics Database, MeSH C086491

Effects on cell and tissue processes:
- NS 1619 results in increased membrane hyperpolarization, in Aorta, Endothelial Cells (PMID 29355732)
- 4-(4-(3-adamantan-1-ylureido)cyclohexyloxy)benzoic acid inhibits the reaction [Dietary Fats inhibits the reaction [NS 1619 inhibits the reaction [Serotonin results in increased positive regulation of vasoconstriction]]], in Coronary Vessels (PMID 25724490)
- Dietary Fats inhibits the reaction [NS 1619 inhibits the reaction [Serotonin results in increased positive regulation of vasoconstriction]], in Coronary Vessels (PMID 25724490)
- NS 1619 inhibits the reaction [Serotonin results in increased positive regulation of vasoconstriction], in Coronary Vessels (PMID 25724490)
